ARHGAP18’s coordination of RhoA and Hippo signaling pathways in Human epithelial cells
The Rho effector ARHGAP18 coordinates a Hippo pathway feedback loop through YAP and Merlin to regulate the cytoskeleton and epithelial cell polarity. Emma C. Murray, et al. bioRxiv. 2025 Jul 29;NA(NA). PMC11623603, F5

Under normal cellular conditions (black arrows), ARHGAP18 localizes to the nucleus, cell junctions, and microvilli. ARHGAP18 forms complexes with (1) Merlin at cell junctions and (2) ERMs in microvilli through direct binding to their conserved FERM domains. Once recruited to junctions by Merlin, ARHGAP18 regulates RhoA locally. Merlin simultaneously coordinates mechanosensation and proliferation signaling through activation of the hippo pathway. (4) Hippo signaling regulates the phosphorylation of YAP, where the active, dephosphorylated state is shuttled to the nucleus. (5) Active YAP/TAZ coordinate transcriptional changes which result in (6) expression of proteins regulating the actin cytoskeleton and proliferation. 7) Alternatively, when Hippo signaling suppresses YAP activation (orange arrows), YAP is phosphorylated through an ARHGAP18 dependent mechanism. 8) ARHGAP18 complexes with YAP which is required for proper phosphorylation and eventual shuttling of YAP to the cytosol for degradation. Loss of ARHGAP18 results in persistent localization of YAP to the nucleus with constitutively active proliferation signaling in addition to misregulation of RhoA at junctional and apical membranes. Without coordination of Hippo and RhoA signaling by ARHGAP18, knockout cells present a loss of stress fibers and filopodia at the basal surface through YAP signaling with disruption of microvilli actin core bundles and junctional integrity at the apical surface through RhoA signaling

Possible Homo sapiens genes, matched automatically to the figure's text: RHOA, RHO, ARHGAP18
